Knobloch syndrome
KEGG disease H02074
Category: Congenital malformation

Knobloch syndrome (KNO) is an autosomal recessive disorder characterized by the early onset of severe myopia, vitreoretinal degeneration with retinal detachment, and occipital encephalocele. Mutations in the COL18A1 gene were identified in KNO families.

Genes:
- (KNO1) COL18A1 (collagen type XVIII alpha 1 chain)
- (KNO2) PAK2 (p21 (RAC1) activated kinase 2)

Pathways:
- IGSF CAM signaling (hsa04517)

Networks:
- IgSF CAM signaling (nt06546)

Parent group:
- Vitreoretinal degeneration

Classification:
- Human diseases in ICD-11 classification > 20 Developmental anomalies > Multiple developmental anomalies or syndromes > LD2F  Syndromes with multiple structural anomalies, without predominant body system involvement
- Pathway-based classification of diseases > Cellular processes > nt06546  IgSF CAM signaling

Cross-references:
- ICD-11: LD2F.1Y
- MeSH: C537209
- OMIM: 267750 618458

References:
- Kliemann SE et al. Evidence of neuronal migration disorders in Knobloch syndrome: clinical and molecular analysis of two novel families. Am J Med Genet A 119A:15-9 (2003) doi:10.1002/ajmg.a.20070
- Menzel O et al. Knobloch syndrome: novel mutations in COL18A1, evidence for genetic heterogeneity, and a functionally impaired polymorphism in endostatin. Hum Mutat 23:77-84 (2004) PMID:14695535 [KNO1]
- Antonarakis SE et al. Dominant monoallelic variant in the PAK2 gene causes Knobloch syndrome type 2. Hum Mol Genet 31:1-9 (2021) PMID:33693784 [KNO2]
